SynGO synapse annotation of Rhob
Organism: Rattus norvegicus
Type: Gene Ontology causal activity model
Rationale: Immunoblotting of rat brain subcellular fractions indicates the presence of RhoB in synaptosomes. 11/01/2021 Dnyanada: The paper detects RhoB in the crude synaptic vesicle fraction (Sy) and the membrane-bound compartment fraction (Sy Mb) of the rat brain using a polyclonal antibody against RhoB. The quality of the images used in the additional literature field (PMID: 20203211) isn't optimal; and the juxtaposition with synaptophysin & colocalisation with PSD95 isn't robust to qualify the annotation to the SynGO term 'postsynapse'. Based on this, the generic term "synapse" was chosen.. Experimental description: Materials and Methods "Isolation and Fractionation of Synaptic Vesicles from Rat Brain - Synaptic vesicles were prepared from rat brains according to Huttner et al."
Gene products: Rhob

Annotated activities:
1. activity of Rhob [PMID 10713089]
   occurs in: synapse (part of cerebral cortex) [PMID 10713089]